fumagillin biosynthesis

Organisms with evidence: not recorded in this copy
Source: MetaCyc

Identifier: PWY-8407
Pathway class: Toxin Biosynthesis
Expected taxonomic range: Fungi

Reaction steps:
1. reaction without a stored equation (RXN-23546)
2. reaction without a stored equation (RXN-23542)
3. reaction without a stored equation (RXN-23545)
4. reaction without a stored equation (RXN-23555)
5. reaction without a stored equation (RXN-23554)
6. reaction without a stored equation (RXN-23553)
7. reaction without a stored equation (RXN-23549)
8. reaction without a stored equation (RXN-23541)
